Pathway: tRNA-queuosine biosynthesis
Organism: Bradyrhizobium sp. (strain ORS 278)

Class: tRNA modification

Member: S-adenosylmethionine:tRNA ribosyltransferase-isomerase, gene queA (BRADO3993), UniProt A4YV19, EC 2.4.99.17
  7-aminomethyl-7-carbaguanosine(34) in tRNA + S-adenosyl-L-methionine = epoxyqueuosine(34) in tRNA + adenine + L-methionine + 2 H(+) [RHEA:32155]
  Location: Cytoplasm
  Function: Transfers and isomerizes the ribose moiety from AdoMet to the 7-aminomethyl group of 7-deazaguanine (preQ1-tRNA) to give epoxyqueuosine (oQ-tRNA).
  Evidence for the pathway: by sequence model
Member: NADPH-dependent 7-cyano-7-deazaguanine reductase, gene queF (BRADO4095), UniProt A4YVC1, EC 1.7.1.13
  7-aminomethyl-7-carbaguanine + 2 NADP(+) = 7-cyano-7-carbaguanine + 2 NADPH + 3 H(+) [RHEA:13409]
  Location: Cytoplasm
  Function: Catalyzes the NADPH-dependent reduction of 7-cyano-7-deazaguanine (preQ0) to 7-aminomethyl-7-deazaguanine (preQ1).
  Evidence for the pathway: by sequence model
